# Delta12 acyl-lipid conjugase (11E,13E-forming) / acyl-lipid (9+3)-(E)-desaturase
KEGG ortholog K21736
Symbol: FADX
EC: 1.14.19.33, 1.14.19.34

[Functional classification]
KEGG Orthology (KO) > Not Included in Pathway or Brite > Unclassified: metabolism > Enzymes with EC numbers
Enzymes > 1. Oxidoreductases > 1.14  Acting on paired donors, with incorporation or reduction of molecular oxygen > 1.14.19  With oxidation of a pair of donors resulting in the reduction of O2 to two molecules of water > 1.14.19.33  Delta12 acyl-lipid conjugase (11E,13E-forming)
Enzymes > 1. Oxidoreductases > 1.14  Acting on paired donors, with incorporation or reduction of molecular oxygen > 1.14.19  With oxidation of a pair of donors resulting in the reduction of O2 to two molecules of water > 1.14.19.34  acyl-lipid (9+3)-(E)-desaturase

[References]
Dyer JM et al. Molecular analysis of a bifunctional fatty acid conjugase/desaturase from tung. Implications for the evolution of plant fatty acid diversity. Plant Physiol 130:2027-38 (2002) doi:10.1104/pp.102.010835
